Ortholog: (3R)-3-[(carboxylmethyl)amino]fatty acid synthase
KEGG ortholog K26055
Symbol: scoD, mmaD
EC: 4.3.2.11

## Reactions catalysed
* (3R)-3-[(Carboxylmethyl)amino]fatty acid + Acyl-carrier protein <=> trans-2,3-Dehydroacyl-[acyl-carrier protein] + Glycine + H2O (R13038)

## Functional classification
* KEGG Orthology (KO) > Brite Hierarchies > Protein families: metabolism > Polyketide biosynthesis proteins
* Enzymes > 4. Lyases > 4.3  Carbon-nitrogen lyases > 4.3.2  Amidine-lyases > 4.3.2.11  (3R)-3-[(carboxylmethyl)amino]fatty acid synthase
* Polyketide biosynthesis proteins > Nonribosomal peptide synthetase (NRPS) > Nonlinear NRPS > Isonitrile lipopeptide synthase

## Genes in model organisms
* Mycobacterium tuberculosis H37Rv: fcoT

## References
* Harris NC et al. Biosynthesis of isonitrile lipopeptides by conserved nonribosomal peptide synthetase gene clusters in Actinobacteria. Proc Natl Acad Sci U S A 114:7025-7030 (2017) PMID:28634299
